Prolactin signaling pathway
Signed signalling graph, receptors to effectors. Organism: Homo sapiens.
Genes (72): AKT1, AKT2, AKT3, CCND1, CCND2, CGA, CISH, CSN2, CYP17A1, ELF5, ESR1, ESR2, FOS, FOXO3, GALT, GCK, GRB2, GSK3B, HRAS, INS, IRF1, JAK2, KRAS, LHB, LHCGR, MAP2K1, MAP2K2, MAPK1, MAPK10, MAPK11, MAPK12, MAPK13, MAPK14, MAPK3, MAPK8, MAPK9, NFKB1, NRAS, PIK3CA, PIK3CB, PIK3CD, PIK3CG, PIK3R1, PIK3R2, PIK3R3, PIK3R5, PRL, PRLR, RAF1, RELA, SHC1, SHC2, SHC3, SHC4, SLC2A2, SOCS1, SOCS2, SOCS3, SOCS4, SOCS5, SOCS6, SOCS7, SOS1, SOS2, SRC, STAT1, STAT3, STAT5A, STAT5B, TH, TNFRSF11A, TNFSF11

- SOCS4 (any of SOCS4, SOCS7, SOCS1, SOCS2, SOCS3, SOCS6, SOCS5) inhibits (-) JAK2; STAT1
- PRL activates (+) PRLR
- PRLR activates (+) JAK2
- JAK2 activates (+) SHC2
- SHC2 (any of SHC2, SHC4, SHC3, SHC1) activates (+) GRB2; SRC
- SRC activates (+) PIK3R5
- PIK3R5 (any of PIK3R5, PIK3CA, PIK3CB, PIK3CD, PIK3CG, PIK3R1, PIK3R2, PIK3R3) activates (+) 1-phosphatidyl-1D-myo-inositol 3,4,5-trisphosphate
- 1-phosphatidyl-1D-myo-inositol 3,4,5-trisphosphate activates (+) AKT3
- AKT3 (any of AKT3, AKT1, AKT2) inhibits (-) FOXO3
- FOXO3 activates (+) GALT
- GALT activates (+) Galactose metabolism
- CGA (any of CGA, LHB) activates (+) LHCGR
- LHCGR activates (+) CYP17A1
- CYP17A1 activates (+) Steroidogenesis
- TNFSF11 activates (+) TNFRSF11A
- TNFRSF11A activates (+) NFKB1
- NFKB1 (any of NFKB1, RELA) activates (+) CCND1
- CCND1 activates (+) Cell division
- STAT1 (any of STAT1, STAT3, STAT5A, STAT5B) activates (+) CSN2; ELF5; CISH; TNFSF11; IRF1; TH; PRLR; SLC2A2; GCK; INS; CCND2; LHCGR; ESR1; CCND1
- ESR1 (any of ESR1, ESR2) activates (+) Transcription regulation
- CCND2 activates (+) Cell division
- INS activates (+) Carbohydrate metabolism
- GCK activates (+) Innate immunity
- SLC2A2 activates (+) Sugar transport
- TH activates (+) Catecholamine biosynthesis
- IRF1 activates (+) Innate immunity
- CISH inhibits (-) PRLR
- JAK2 activates (+) STAT1; SHC2
- SHC2 (any of SHC2, SHC4, SHC3, SHC1) activates (+) SRC; GRB2
- GRB2 activates (+) SOS1
- SOS1 (any of SOS1, SOS2) activates (+) HRAS
- HRAS (any of HRAS, KRAS, NRAS) activates (+) MAPK8; RAF1
- RAF1 activates (+) 1-phosphatidyl-1D-myo-inositol 3,4,5-trisphosphate; PIK3R5; MAP2K1
- MAP2K1 (any of MAP2K1, MAP2K2) activates (+) MAPK1
- MAPK8 (any of MAPK8, MAPK9, MAPK10) activates (+) MAPK14
- MAPK14 (any of MAPK14, MAPK11, MAPK13, MAPK12) activates (+) MAPK1
- MAPK1 (any of MAPK1, MAPK3) activates (+) FOS
- FOS activates (+) CCND1
- AKT3 (any of AKT3, AKT1, AKT2) inhibits (-) GSK3B
- GSK3B inhibits (-) CCND1
- ELF5 activates (+) Transcription regulation